Pathway figure: Niban apoptosis regulator 1 promotes gemcitabine resistance by activating the focal adhesion kinase signaling pathway in bladder cancer
Paper: Niban apoptosis regulator 1 promotes gemcitabine resistance by activating the focal adhesion kinase signaling pathway in bladder cancer. Shiyu Tong, et al. J Cancer. 2022;13(4):1103-1118. PMC8899363, F3
Candidate Homo sapiens genes, from OCR of the figure and alias matching: DUSP3, LAMA4, TF, FBN1, SBSPON, COL6A2, SNX9, MYL6, MYLK, MSN, WHAMM, LMCD1, PARVA, PRCP, COL6A3, CRYAB, DPYSL3, LGALS1, ITGA5, RBP4, F12, HPX, TGM2, APOA1, HRG, F13A1, A2M, CFD, TNS1, LRP1, TUBB6, MRC1, ACTN1, CD163, CD81, TUBB4A, LIMS1, GPX3, KANK2, SNTB2, IGFALS, DYSF, FERMT2, MYH11, NUP98, CDC7, RBM4, CPSF1, USP39, SNRPF, MCM2, UBAP2L, BYSL, TSR1, MCM3, ATM, GMPS, RRS1, SHMT2, RRP12, PPFIBP2, GATAD2A, H2AC1, DKC1, USP10, AGR2, BOP1, BID, TP63, SRC, TFRC, MRPL13, ACP2, CLTB, PPP1R8, FLAD1, PMM2, BAX, ALG5, ITGB6, GAK, EPS8, REL, SEC61B, SNRPE, WBP11, FIP1L1, IPO4, RBM22, ELF1
Candidate Mus musculus genes, from OCR of the figure and alias matching: Dusp3, Lama4, Fbn1, Sbspon, Col6a2, Snx9, Myl6, Mylk, Msn, Whamm, Lmcd1, Parva, Prcp, Col6a3, Cryab, Dpysl3, Lgals1, Itga5, Rbp4, F12, Hpx, Tgm2, Apoa1, Hrg, F13a1, A2m, Cfd, Tns1, Lrp1, Tubb6, Mrc1, Actn1, Cd163, Cd81, Tubb4a, Lims1, Gpx3, Kank2, Sntb2, Igfals, Dysf, Fermt2, Myh11, Nup98, Cdc7, Rbm4, Cpsf1, Usp39, Snrpf, Mcm2, Ubap2l, Bysl, Tsr1, Mcm3, Atm, Gmps, Rrs1, Shmt2, Rrp12, Ppfibp2, Mcm7, Gatad2a, H2ac1, Dkc1, Usp10, Agr2, Bop1, Bid, Src, Tfrc, Mrpl13, Acp2, Cltb, Ppp1r8, Flad1, Pmm2, Bax, Alg5, Itgb6, Gak, Eps8, Rel, Sec61b, Snrpe, Wbp11, Fip1l1, Ipo4, Rbm22, Elf1

Caption: PPI for upregulated or downregulated proteins. A. PPI networks encoded by upregulated or downregulated proteins. B. Top three MCODE modules for upregulated or downregulated proteins.
